Type: protein
Organism: Homo sapiens

Curated causal relations that act on it:
DAPK3 (Death-associated protein kinase 3) up-regulates [this protein] by phosphorylation at Ser20 (KRPQRATsNVFAMFD), Thr19 (KKRPQRAtSNVFAMF).
  Evidence (PMID 1178183; Homo sapiens): Hzipk phosphorylated the regulatory light chain of myosin ii (mrlc) at both ser19 and thr18 in vitro. Phosphorylation of mrlc is required to generate the driving force in the migration of the cells but not necessary for localization of myosin ii at the leading edge.
  Evidence (PMID 12429016; Homo sapiens): Hzipk phosphorylated the regulatory light chain of myosin ii (mrlc) at both ser19 and thr18 in vitro. Phosphorylation of mrlc is required to generate the driving force in the migration of the cells but not necessary for localization of myosin ii at the leading edge.

ILK (Scaffold protein ILK) up-regulates the activity of [this protein] by phosphorylation at Ser20 (KRPQRATsNVFAMFD), Thr19 (KKRPQRAtSNVFAMF).
  Evidence (PMID 11278951; Homo sapiens): Integrin-linked kinase cdna was cloned, sequenced, expressed in e. coli, and shown to phosphorylate myosin light chain in the absence of ca(2+) at ser(19) and thr(18). Smooth muscle contraction follows an increase in cytosolic Ca(2+) concentration, activation of myosin light chain kinase, and phosphorylation of the 20-kDa light chain of myosin at Ser(19).
  Evidence (PMID 11278951; Homo sapiens): Integrin-linked kinase cdna was cloned, sequenced, expressed in e. coli, and shown to phosphorylate myosin light chain in the absence of ca(2+) at ser(19) and thr(18). Smooth muscle contraction follows an increase in cytosolic Ca(2+) concentration, activation of myosin light chain kinase, and phosphorylation of the 20-kDa light chain of myosin at Ser(19).Smooth muscle contraction follows an increase in cytosolic Ca(2+) concentration, activa

MAP3K12 (Mitogen-activated protein kinase kinase kinase 12) up-regulates [this protein] by phosphorylation at Thr19 (KKRPQRAtSNVFAMF).
  Evidence (PMID 11781833; Homo sapiens): Zip kinase (hzipk) phosphorylated the regulatory light chain of myosin ii (mrlc) at both ser19 and thr18 in vitro. In this study, we demonstrate that hzipk also induces the diphosphorylation of mrlc in nonmuscle cells.

PAK1 (Serine/threonine-protein kinase PAK 1) up-regulates the activity of [this protein] by phosphorylation.
  Evidence (PMID 25860930; Homo sapiens): It has been shown that PAK1 phosphorylates and activates MLC2, leading to cell motility [ xref ].

ROCK1 (Rho-associated protein kinase 1) up-regulates [this protein] by phosphorylation at Ser20 (KRPQRATsNVFAMFD), Thr19 (KKRPQRAtSNVFAMF).
  Evidence (PMID 12185584; Homo sapiens): Here we found that rho-kinase has an activity for mrlc diphosphorylation at both threonine 18 and serine 19 in nonmuscle cells using sequential column chromatographies.

ROCK2 (Rho-associated protein kinase 2) up-regulates the activity of [this protein] by phosphorylation.
  Evidence (PMID 25412762; Homo sapiens): In addition, an in vitro kinase assay with mixed recombinant GST-ROCK2 and MLC2 revealed that ROCK2 phosphorylated WT MLC2, but not MLC2 S15A mutant, indicating that it phosphorylates MLC2 at S15 in vitro (XREF_FIG).

Regulated entity: MYL12B
Identifier: O14950
Protein name: Myosin regulatory light chain 12B